Caption: Representations of the nadA (A), farR (B), and mtrR (C) promoter regions showing regulatory protein binding sites, intergenic sequences of interest, and primer annealing locations with oligonucleotide sizes. White arrows represent each open reading frame with the translation start codon noted by “ATG” and a vertical line to indicate if a primer overlaps the start codon. Grey arrows represent the respective primers including oligonucleotide sizes with the following nomenclature: DNA probe for EMSAs - “orf”_prom_F & R; promoter region with start codon fused with lacZ - “orf”_F_Bam and “orf”_R_lacZ. IHF and Fur are binding sites for integration host factor and ferric uptake regulatory protein, respectively.
Paper: MtrR Control of a Transcriptional Regulatory Pathway in Neisseria meningitidis That Influences Expression of a Gene (nadA) Encoding a Vaccine Candidate. Jason M. Cloward, et al. PLoS One. 2013;8(2):e56097. PMC3568044, F1
Pathway figure: MtrR Control of a Transcriptional Regulatory Pathway in Neisseria meningitidis That Influences Expression of a Gene (nadA) Encoding a Vaccine Candidate
